EC 3.4.24.74: fragilysin (BRENDA)
Reaction: Broad proteolytic specificity, bonds hydrolysed including -Gly-/-Leu-, -Met-/-Leu-, -Phe-/-Leu-, -Cys-/-Leu-, Leu-/-Gly
Class: Hydrolases > Acting on peptide bonds (peptidases) > Metalloendopeptidases
Synonyms: More, Baceroides fragilis enterotoxin, Bacteroides fragilis toxin, Enterotoxin, BFT, BFT-1, BFT-2, Korea-BFT, FRA3, Bacteroides fragilis enterotoxin, BFT-3, fragilysin-3, toxin-2, fragilysin-2, Bacillus fragilis toxin, BFT2, B. fragilis enterotoxin, Bacteroides fragilis enterotoxin-2

Moncrief, J.S.; Obisco, R.; Barroso, L.A.; Kling, J.J.; Wright, R.L.; van Tassell, R.L.; Lyerly, D.M.; Wilkins, T.D. The enterotoxin of Bacteroides fragilis is a metalloprotease (1995), Infect. Immun., 63, 175-181.
Organisms: Bacteroides fragilis
Substrates and products: Actin + H2O -> Fragements of actin (initial cleavage at Gly-Met, followed by Thr-Leu); Azocoll + H2O -> Fragements of azocoll; Fibrinogen + H2O -> Fragements of fibrinogen (hydrolysis to a lesser degree than other substrates); Fragilysin + H2O -> Fragements of fragilysisn (autodigestion); Gelatin + H2O -> Fragements of gelatin; Tropomyosin + H2O -> Fragements of tropomyosin (hydrolysis to a lesser degree than other substrates)
Metals and ions: Zn2+ (metalloprotease, 1 gatom of Zn2+ per mol of enzyme)
Inhibitors (-): 1,10-phenanthroline; 2,2'-dipyridyl; Alpha-macroglobulin (moderate inhibitor); diethyldicarbonate (moderate inhibitor); dithiothreitol; EDTA; not inhibitory are phenylmethylsulfonylfluoride, 4-(2-aminoethyl)-benzenesulfonylfluoride, tosylamide-2-phenylethyl chloromethylketone, tosyl-Lys chloromethylketone; thimerosal (i.e. sodium ethylmercurithiosalicylate); Zincov; Zn2+ (10 mM, slightly inhibitory)
Localisation: extracellular
Source tissue: culture filtrate
pH optimum: 6.5
Temperature optimum: 37 °C

Obisco, R.J.; Lyerly, D.M.; van Tassell, R.L.; Wilkins, R.D. Proteolytic activity of Bacteroides fragilis enterotoxin causes fluid secretion and intestinal damage in vivo (1995), Infect. Immun., 63, 3820-3826.
Organisms: Bacteroides fragilis
Natural substrates and products: Proteins + H2O -> ? (active in lamb, rabbit, rat ileum and colon, it causes the production of fluids and hemorrhage, it increases the levels of Na+ and Cl- in intestinal loops due to tissue damage)
Inhibitors (-): 1,10-phenanthroline; EDTA
Specific activity: specific activity is expressed as a cytotoxic effect in cell-rounding titers of Ht-29 cells (i.e. colon carcinoma cells)
Localisation: extracellular
Source tissue: culture filtrate

Obisco, R.J.; Bevan, D.R.; Wilkins, T.D. Molecular modeling and analysis of fragilysin, the Bacteroides fragilis toxin (1997), Clin. Infect. Dis., 25, S153-155.
Organisms: Bacteroides fragilis
Subunits: monomer modelling of a three-dimensional structure

Mundy, L.M.; Sears, C.L. Detection of toxin production by Bacteroides fragilis: assay development and screening of extraintestinal clinical isolates (1996), Clin. Infect. Dis., 23, 269-276.
Organisms: Bacteroides fragilis
Organism: the amount of produced enzyme depends on the composition of growth medium

Moncrief, J.S.; Duncan, A.J.; Wright, R.L.; Barroso, L.A.; Wilkins, T.D. Molecular characterization of the fragilysin pathogenicity islet of enterotoxigenic Bacteroides fragilis (1998), Infect. Immun., 66, 1735-1739.
Organisms: Bacteroides fragilis
Cloning: determination of pathogenicity islet

Obisco, R.J.; Azghani, A.O.; Wilkins, T.D. The Bacteroides fragilis toxin fragilysin disrupts the paracellular barrier of epitheliar cells (1997), Infect. Immun., 65, 1431-1439.
Organisms: Bacteroides fragilis
Natural substrates and products: Proteins + H2O -> ? (the enzyme increases the paracellular permeability of the intestinal epithelium by digestion of the intestinal light junctions and cell-to-cell contacts, it does not disrupt cell membranes)
Inhibitors (-): 1,10-phenanthroline; EDTA
Specific activity: specific activity is expressed as a cytotoxic effect in cell-rounding titers of Ht-29 cells (i.e. colon carcinoma cells)
Localisation: extracellular
Source tissue: culture filtrate
Subunits: monomer (1 * 20600, SDS-PAGE)
Molecular weight: 20600 Da (1 * 20600, SDS-PAGE)
Storage: -30°C

Van Tassell, R.L.; Lyerly, D.M.; Wilkins, T.D. Purification and characterization of an enterotoxin from Bacteroides fragilis (1992), Infect. Immun., 60, 1343-1350.
Organisms: Bacteroides fragilis
Localisation: extracellular
Source tissue: culture filtrate
Subunits: monomer 1 * 19000, SDS-PAGE
Molecular weight: 18000 22000 gel fitration; 19000 1 * 19000, SDS-PAGE
pH stability: 5 10
Stability: Stable to freeze-drying; stable to treatment with trypsin, chymotrypsin, and Dispase I
Specific activity (µmol/min/mg): specific activity is expressed as a cytotoxic effect in cell-rounding titers of Ht-29 cells (i.e. colon carcinoma cells)
Temperature Stability [°C]: -20 stable at; 4 stable at; 55 unstable above

Donelli, G.; Fabbri, A.; Florentini, C. Bacteroides fragilis enterotoxin induces cytoskeletal changes and surface blebbing in HT-29 cells (1996), Infect. Immun., 64, 113-119.
Organisms: Bacteroides fragilis
Natural substrates and products: Proteins + H2O -> ? (proteolytic action on the actin of the cytoskeleton)
Inhibitors (-): 1,10-phenanthroline; EDTA

Kato, N.; Liu, C.X.; Kato, H.; Watanabe, K.; Tanaka, Y.; Yamamoto, T.; Suzuki, K.; Ueno, K. A new subtype of the metalloprotease toxin gene and the incidence of the three bft subtypes among Bacteroides fragilis isolates in Japan (2000), FEMS Microbiol. Lett., 182, 171-176.
Organisms: Bacteroides fragilis
Protein: bft-1 is the most prevalent subtype, followed by bft-2 and a new bft subtype
Names used: Bacteroides fragilis toxin; BFT

Chung, G.T.; Franco, A.A.; Wu, S.; Rhie, G.E.; Cheng, R.; Oh, H.B.; Sears, C.L. Identification of a third metalloprotease toxin gene in extraintestinal isolates of Bacteroides fragilis (1999), Infect. Immun., 67, 4945-4949.
Organisms: Bacteroides fragilis
Protein: bft-3 (O86049)
Natural substrates and products: E-cadherin + H2O -> ? (cleavage of the zonula adherens protein)
Substrates and products: E-cadherin + H2O -> ?
Subunits: x * 21000, SDS-PAGE
Molecular weight: 21000 Da (x * 21000, SDS-PAGE)
Names used: Korea-BFT

Wu, S.; Dreyfus, L.A.; Tzianabos, A.O.; Hayashi, C.; Sears, C.L. Diversity of the metalloprotease toxin produced by enterotoxigenic Bacteroides fragilis (2002), Infect. Immun., 70, 2463-2471.
Organisms: Bacteroides fragilis
Protein: two distinct isotypes of BFT: BFT-1 from strain VPI 13784 and BFT-2 from strain 86-5443-2-2
Subunits: BFT-2 reveals a major band of 20000 Da with faint bands in some preparations at 70000 Da and 100000 Da, BFT-1 reveals a major band at 22000-23000 Da with fainter bands in some preparations at 70000 Da and 100000 Da, SDS-PAGE
Molecular weight: analysis of BFT-2 by native PAGE reveals bands at 36000 Da, 90000 Da and 200000 Da. Both the 36000 Da and higher-molecular-mass bands are biologically active when tested in the HT29/C1 cell assay
Stability: BFT-1 and BFT-2 are partially cleaved by trypsin, 1:2 w/w, after 24 h. The pattern of tryptic peptides from BFT-1 and BFT-2 is identical
Purification: BFT-1 and VFT-2
Names used: BFT; BFT-1; BFT-2

Ulger Toprak, N.; Rajendram, D.; Yagci, A.; Gharbia, S.; Shah, H.N.; Gulluoglu, B.M.; Akin, L.M.; Demirkalem, P.; Celenk, T.; Soyletir, G. The distribution of the bft alleles among enterotoxigenic Bacteroides fragilis strains from stool specimens and extraintestinal sites (2006), Anaerobe, 12, 71-74.
Organisms: Bacteroides fragilis, Bacteroides fragilis NCTC 11295
Application: medicine (among stool strains from colon cancer patients, bft-1 is found to be more common than bft-2, isoform bft-1 is also found in almost all isolates from extraintestinal sites, strain NCTC 11295 harbours the isoform bft-2) [Bacteroides fragilis]
Names used: BFT [Bacteroides fragilis]

Vines, R.R.; Wilkins, T.D. Fragilysin (2004), Handbook Of Proteolytic Enzymes(Barrett,A. J. ,Rawlings,N. D. ,Woessner,J. F. ,Eds. )Academic Press, 1, 588-591.
Organisms: Bacteroides fragilis
Substrates and products: actin + H2O -> ?; alpha1-proteinase inhibitor + H2O -> ?; collagen type IV + H2O -> ?; E-cadherin + H2O -> ? (cleaves the extracellular domain); Fibrinogen + H2O -> ?; Gelatin + H2O -> ?; human complement C3 + H2O -> ?; cleaves at Cys-Leu, Ser-Leu, Thr-Leu, Gly-Leu or Leu-Gly peptide bonds in a number of proteins; myosin + H2O -> ?; p-phenylazobenzyl-oxycarbonyl-Pro-Leu-Gly-Pro-D-Arg + H2O -> ?; tropomyosin + H2O -> ?
Metals and ions: Zn2+ (stimulates at lower concentrations)
Inhibitors (-): 1,10-phenanthroline; diethyl dicarbonate; Diethylenetriaminepentaacetic acid; EDTA; Zincov; Zn2+ (inhibits at higher concentrations)
Molecular weight: 20600 Da (cleaved to its enzymatically active secreted form); 44400 Da (preproprotein)
pH optimum: 6.5
pH stability: 4-10
Thermal stability: 4-20 °C (unstable and rapidly autodigests above 37°C)
Purification: 2000-3000fold purified by sequential ammonium sulfate precipitation, ion-exchange chromatography, hydrophobic chromatography, high resolution ion-exchange chromatography
Names used: Bacteroides fragilis enterotoxin; BFT

Wu, S.; Powell, J.; Mathioudakis, N.; Kane, S.; Fernandez, E.; Sears, C.L. Bacteroides fragilis enterotoxin induces intestinal epithelial cell secretion of interleukin-8 through mitogen-activated protein kinases and a tyrosine kinase-regulated nuclear factor-kappaB pathway (2004), Infect. Immun., 72, 5832-5839.
Organisms: Bacteroides fragilis, Bacteroides fragilis 086-5443-2-2
Inhibitors (-): genistein (broad spectrum tyrosine kinase inhibitor, significantly inhibits BFT-stimulated interleukin-8 production) [Bacteroides fragilis]; PP2 (selective Src-family tyrosine kinase inhibitor, significantly inhibits ca. 73% of BFT-stimulated interleukin-8 production) [Bacteroides fragilis]; SB203580 (p38 inhibitor, 0.01 mM inhibits ca. 80% of BFT-stimulated interleukin-8 production) [Bacteroides fragilis]; tyrphostin AG1478 (selective epidermal growth factor receptor tyrosine kinase inhibitor, significantly inhibits ca. 64% of BFT-stimulated interleukin-8 production) [Bacteroides fragilis]; U126 (inhibits both basal and BFT-augmented extracellular signal-related kinase phosphorylation, 0.01 mM inhibits ca. 80% of BFT-stimulated interleukin-8 production) [Bacteroides fragilis]
Application: medicine (stimulates interleukin-8 secretion by human intestinal epithelial HT29/C1 cells, biological active BFT, but not serum, is required for interleukin-8 production, NF-kB, tyrosine kinase and mitogen activated protein kinase signaling pathways are involved in BFT-induced interleukin-8 stimulation) [Bacteroides fragilis]
Names used: Baceroides fragilis enterotoxin [Bacteroides fragilis]; Bacteroides fragilis toxin [Bacteroides fragilis]; BFT [Bacteroides fragilis]

Franco, A.A.; Buckwold, S.L.; Shin, J.W.; Ascon, M.; Sears, C.L. Mutation of the zinc-binding metalloprotease motif affects Bacteroides fragilis toxin activity but does not affect propeptide processing (2005), Infect. Immun., 73, 5273-5277.
Organisms: Bacteroides fragilis
Protein: strain 086-5443-2-2, strain NCTC 9343
Substrates and products: E-cadherin + H2O -> ?
Metals and ions: Zn2+
Variants: E349A (expression of BFT similar to that of wild type); G355R (expression of BFT similar to that of wild type); H348D (smaller amounts of BFT compared to wild type); H352Y (expression of BFT similar to that of wild type); H358Y (expression of BFT similar to that of wild type); M366R (smaller amounts of BFT compared to wild type)
Molecular weight: 20000 Da (gel electrophoresis and Western blot analysis, mature processed BFT in all mutants); 44000 Da (gel electrophoresis and Western blot analysis, unprocessed BFT in mutants H348D and M366R)
Cloning: expression of H348D in Escherichia coli
Application: single point mutations in the zinc-binding metalloprotease motif do not affect BFT processing but do reduce or eliminate BFT biologic activity in vitro
Names used: Bacteroides fragilis toxin; BFT

Wu, S.; Shin, J.; Zhang, G.; Cohen, M.; Franco, A.; Sears, C.L. The Bacteroides fragilis toxin binds to a specific intestinal epithelial cell receptor (2006), Infect. Immun., 74, 5382-5390.
Organisms: Bacteroides fragilis, Bacteroides fragilis I-1345
Substrates and products: E-cadherin + H2O -> ? (neither human nor rat E-cadherin are the cellular receptor for BFT) [Bacteroides fragilis, Bacteroides fragilis I-1345]
Inhibitors (-): germ agglutinin (inhibits BFT biological activity on HT29/C1 cells but not binding of Alexa 488-labeled BFT to HT29/C1 cells) [Bacteroides fragilis]; GM6001 (significantly reduces Alexa 488-labeled BFT binding) [Bacteroides fragilis]; not inhibited by lectins, sugars or mixed bovine brain gangliosides [Bacteroides fragilis]; subtilisin A (inhibits both BFT biological activity on HT29/C1 cells and nearly 90% of binding of Alexa 488-labeled BFT) [Bacteroides fragilis]; Thermolysin (inhibits both BFT biological activity on HT29/C1 cells and nearly 90% of binding of Alexa 488-labeled BFT) [Bacteroides fragilis]
Variants: H352Y (Alexa-488-labeled BFT binding to HT29/C1 not blocked) [Bacteroides fragilis]; BFT-C4, which has reduced BFT biological activity, shows a significant decrease in HT29/C1 cell binding [Bacteroides fragilis]
Purification: purified to homogeneity by urea-based purification method [Bacteroides fragilis]
Application: intestinal epithelial cells in vitro possess a specific membrane BFT receptor that is distinct from E-cadherin [Bacteroides fragilis]
Names used: Bacteroides fragilis toxin [Bacteroides fragilis]; BFT [Bacteroides fragilis]

Sears, C.L.; Buckwold, S.L.; Shin, J.W.; Franco, A.A. The C-terminal region of Bacteroides fragilis toxin is essential to its biological activity (2006), Infect. Immun., 74, 5595-5601.
Organisms: Bacteroides fragilis
Protein: strain 086-5443-2-2, strain NCTC 9343
Substrates and products: E-cadherin + H2O -> ?
Variants: A394E (mutation does not affect BFT processing or secretion); C-terminal truncation mutants BFT-C2, BFT-C4, BFT-C7, BFT-C8, BFT-C9, BFT-C11, BFT-C18, deletion of only 2 amino acid residues at the C-terminus significantly reduces BFT biological activity and deletion of eight or more amino acid residues obliterated BFT biological activity, BFT mutants lacking seven or fewer amino acid residues in the C-terminal region are processed and expressed similar to wild-type BFT
Molecular weight: 20000 Da (Western blot analysis of cell-free culture supernatants of strain NCTC 9343 expressing mutants BFT-C2, BFT-C4 and BFT-A394E, and of whole cell lysates in preperations of strain NCTC 9343 expressing wild type BFT); 44000 Da (unprocessed enzyme, Western blot analysis of whole cell lysates in preperations of strain NCTC 9343 expressing wild type BFT)
Names used: Bacteroides fragilis toxin; BFT

Holton, J. Enterotoxigenic Bacteroides fragilis (2008), Curr. Infect. Dis. Rep., 10, 99-104.
Organisms: Bacteroides fragilis
Protein: bft-2 (O05091), bft-3 (O86049), bft-1 (Q9S5W0) (bft-2 (O05091): enterotoxigenic strains, isozyme Bft-2 encoded by gene bft-2; bft-3 (O86049): enterotoxigenic strains, isozyme Bft-3 encoded by gene bft-3; bft-1 (Q9S5W0): enterotoxigenic strains, isozyme Bft-1 encoded by gene bft-1)
Natural substrates and products: actin + H2O -> ?; E-cadherin + H2O -> ? (the enzyme hydrolyzes the extracellular domain of several protein substrate, e.g. of E-cadherin to interrupt the intercellular adhesion increasing the permeability of the epithelium, and causing intracellular redistribution of actin with morphologic changes and release of beta-catenin); Fibrinogen + H2O -> ?; the cytopathic effect of the enzyme is only seen in cells that can form tight junction and polarized monolayers, the enzyme affects the barrier function of the epithelium and decreases the transpithelial electrical resistance of monolayers, overview, the enzyme stimulates the recruitment of polymorphs to the lamina propria and seceretion of interleukin-8, epithelial neutrophil-activating peptide-78, and growth-related oncogene-alpha from colonocytes, overview; the cytopathic effect of the enzyme is only seen in cells that can form tight junction and polarized monolayers, the enzyme affects the barrier function of the epithelium and decreases the transpithelial electrical resistance of monolayers, overview, the enzyme stimulates the recruitment of polymorphs to the lamina propria and secretion of interleukin-8, epithelial neutrophil-activating peptide-78, and growth-related oncogene-alpha from colonocytes, overview; myosinO -> ?; myosinO + H2O -> ?
Substrates and products: E-cadherin + H2O -> ? (the enzyme hydrolyzes the extracellular domain of the substrate); fragilysin is a zinc metalloprotease toxin with a C-terminal zinc-binding protease domain
Metals and ions: Zn2+ (zinc metalloprotease toxin with a C-terminal zinc-binding protease domain)
Localisation: extracellular
Subunits: x * 44000, preenzyme, x * 20000, mature enzyme
Molecular weight: 20000 Da (x * 44000, preenzyme, x * 20000, mature enzyme); 44000 Da (x * 44000, preenzyme, x * 20000, mature enzyme)
pI: 4.5
pH stability: stable over a wide range
Thermal stability: stable over a wide range
Cloning: gene bft-1; gene bft-2; gene bft-3
Names used: the enzyme is a member of the matrix metalloprotease family of proteins

Almeida, F.S.; Nakano, V.; Avila-Campos, M.J. Occurrence of enterotoxigenic and nonenterotoxigenic Bacteroides fragilis in calves and evaluation of their antimicrobial susceptibility (2007), FEMS Microbiol. Lett., 272, 15-21.
Organisms: Bacteroides fragilis
Protein: enterotoxigenic strain ATCC 43858, and strains isolated from stool samples of calves with diarrhea containing gene bft
Natural substrates and products: the enterotoxin has cytotoxic activity, however strains isolated from stool samples of calves with diarrhea contain the gene bft, but do not show cytotoxic activity against HT29 cells, overview
Localisation: extracellular (the enterotoxin fragilysin is secreted from enterotoxic strains of Bacillus fragilis)

Kim, J.M.; Lee, D.H.; Kim, J.S.; Lee, J.Y.; Park, H.G.; Kim, Y.J.; Oh, Y.K.; Jung, H.C.; Kim, S.I. 5,7-dihydroxy-3,4,6-trimethoxyflavone inhibits the inflammatory effects induced by Bacteroides fragilis enterotoxin via dissociating the complex of heat shock protein 90 and I kappaB alpha and I kappaB kinase-gamma in intestinal epithelial cell culture (2009), Clin. Exp. Immunol., 155, 541-551.
Organisms: Bacteroides fragilis
Inhibitors (-): 5,7-dihydroxy-3',4',6-trimethoxyflavone (inhibits the BFT induced nuclear factor-kappaB activation, interleukin-8 secretion, cyclo-oxygenase-2 expression and activated I-kappa-B-alpha and I-kappa-B-kinase signals in human colon epithelial cell line HT-29. Analysis of the mechanism of inhibition)
Names used: Bacteroides fragilis enterotoxin; BFT

Kim, J.M.; Lee, J.Y.; Kim, Y.J. Inhibition of apoptosis in Bacteroides fragilis enterotoxin-stimulated intestinal epithelial cells through the induction of c-IAP-2 (2008), Eur. J. Immunol., 38, 2190-2199.
Organisms: Bacteroides fragilis
Specific activity: BFT stimulates apoptosis of human colon epithelial cell line HT-29. BFT suppresses apoptosis by increasing the cellular expression of cellular inhibitor of apoptosis protein-2 resulting in a delayed apoptosis
Names used: Bacteroides fragilis enterotoxin; BFT

Rhee, K.J.; Wu, S.; Wu, X.; Huso, D.L.; Karim, B.; Franco, A.A.; Rabizadeh, S.; Golub, J.E.; Mathews, L.E.; Shin, J.; Sartor, R.B.; Golenbock, D.; Hamad, A.R.; Gan, C.M.; Housseau, F.; Sears, C.L. Induction of persistent colitis by a human commensal, enterotoxigenic Bacteroides fragilis, in wild-type C57BL/6 mice (2009), Infect. Immun., 77, 1708-1718.
Organisms: Bacteroides fragilis
Specific activity: purified BFT does not directly stimulate lymphocyte proliferation, dendritic cell stimulation, or Toll-like receptor activation
Cloning: analysis of the effect of enterotoxigenic Bacteroides fragilis in specific pathogen-free C57BL/6J mouse and germfree 129S6/SvEv mouse respectively
Names used: Bacteroides fragilis toxin; BFT

Yoon, Y.M.; Lee, J.Y.; Yoo, D.; Sim, Y.S.; Kim, Y.J.; Oh, Y.K.; Kang, J.S.; Kim, S.; Kim, J.S.; Kim, J.M. Bacteroides fragilis enterotoxin induces human beta-defensin-2 expression in intestinal epithelial cells via a mitogen-activated protein kinase/I kappaB kinase/NF-kappaB-dependent pathway (2010), Infect. Immun., 78, 2024-2033.
Organisms: Bacteroides fragilis
Function: physiological function (role of BFT in human host beta-defensin 2 induction from intestinal epithelial cells, HT-29 and Caco-2, requiring the presence of NF-kappaB binding sites. Also binding of NF-kappaB to the hBD-2 promoter is required for the induction of the hBD-2 gene in BFT-stimulated intestinal epithelial cells, while AP-1 is not involved, regulation, overview. Heat-labile enterotoxin BFT plays an essential role in host mucosal inflammation)
Localisation: extracellular (the enzyme is secreted)
Purification: native enzyme from culture supernatant
Names used: BFT

Roh, H.C.; Yoo, d.o..Y.; Ko, S.H.; Kim, Y.J.; Kim, J.M. Bacteroides fragilis enterotoxin upregulates intercellular adhesion molecule-1 in endothelial cells via an aldose reductase-, MAPK-, and NF-kappaB-dependent pathway, leading to monocyte adhesion to endothelial cells (2011), J. Immunol., 187, 1931-1941.
Organisms: Bacteroides fragilis
Function: physiological function (the enzyme plays an essential role in mucosal inflammation and affects the expression of ICAM-1 and monocytic adhesion to endothelial cells. Stimulation of HUVECs and rat aortic endothelial cells with Bacteroides fragilis enterotoxin results in the induction of ICAM-1 expression)
Subunits: x * about 20000, SDS-PAGE
Names used: Bacteroides fragilis enterotoxin; BFT

Goodwin, A.C.; Destefano Shields, C.E.; Wu, S.; Huso, D.L.; Wu, X.; Murray-Stewart, T.R.; Hacker-Prietz, A.; Rabizadeh, S.; Woster, P.M.; Sears, C.L.; Casero, R.A. Polyamine catabolism contributes to enterotoxigenic Bacteroides fragilis-induced colon tumorigenesis (2011), Proc. Natl. Acad. Sci. USA, 108, 15354-15359.
Organisms: Bacteroides fragilis, Bacteroides fragilis 86-5443-2-2
Function: physiological function (recombinant Bacteroides fragilis toxin (BFT, 5 nM) upregulates spermine oxidase in human colonic epithelial cell lines HT-29/c1 and T-84, resulting in spermine oxidase-dependent generation of reactive oxygen species and induction of gamma-H2A.x, a marker of DNA damage. BFT exposure did not increase spermidine/spermine-N1-acetyltransferase or N1-acetylpolyamine oxidase expression) [Bacteroides fragilis]
Names used: Bacteroides fragilis toxin [Bacteroides fragilis]; BFT [Bacteroides fragilis]

Goulas, T.; Arolas, J.L.; Gomis-Rueth, F.X. Structure, function and latency regulation of a bacterial enterotoxin potentially derived from a mammalian adamalysin/ADAM xenolog (2011), Proc. Natl. Acad. Sci. USA, 108, 1856-1861.
Organisms: Bacteroides fragilis
Protein: bft-3 (O86049)
Natural substrates and products: E-cadherin + H2O -> ? (in vivo substrate)
Substrates and products: Abz-Asp-Tyr-Val-Ala-Ser-Glu-Lys(Dnp) + H2O -> ?; Abz-Gly-Ile-Val-Arg-Ala-Lys(Dnp) + H2O -> ?; Abz-Lys-Asp-Glu-Ser-Tyr-Arg-Lys(Dnp) + H2O -> ?; Abz-Thr-Val-Leu-Glu-Arg-Ser-Lys(Dnp) + H2O -> ?; Abz-Tyr-Gly-Lys-Arg-Val-Phe-Lys(Dnp) + H2O -> ?; Abz-Val-Lys-Phe-Tyr-Asp-Ile-Lys(Dnp) + H2O -> ?; actin + H2O -> ?; azocasein + H2O -> ?; azocollagen + H2O -> ?; BODIPY FL-casein + H2O -> ?; casein + H2O -> ?; Fibrinogen + H2O -> ?; Fibronectin + H2O -> ?; Mca-Arg-Pro-Lys-Pro-Val-Glu-Nva-Trp-Arg-Lys(Dnp)-NH2 + H2O -> ?; Mca-Pro-Leu-Gly-Leu-Dap(Dnp)-Ala-Arg-NH2 + H2O -> ?; isozyme fargilysin-3 does not cleave azoalbumin
Metals and ions: Zn2+ (dependent on)
Inhibitors (-): CT1746; activity is completely abolished by standard zinc-chelating agents; Zn2+ (activity is significantly impaired by excess zinc)
Variants: E349A (residual activity against fibrinogen and fluorophore-labeled casein)
Subunits: x * 21000, SDS-PAGE
Molecular weight: 21000 Da (x * 21000, SDS-PAGE)
Crystal structure: sitting drop vapor diffusion method, using 100 mM sodium citrate dihydrate, 20% (w/v) PEG 3000, pH 5.5
Cloning: expressed in Escherichia coli Origami-2 (DE3) cells
Purification: nickel-affinity column chromatography
Names used: Bacteroides fragilis toxin; BFT-3 (isozyme); fragilysin-3 (isozyme)

Kharlampieva, D.; Manuvera, V.; Podgorny, O.; Kovalchuk, S.; Pobeguts, O.; Altukhov, I.; Alexeev, D.; Lazarev, V.; Govorun, V. Purification and characterisation of recombinant Bacteroides fragilis toxin-2 (2013), Biochimie, 95, 2123-2131.
Organisms: Bacteroides fragilis
Substrates and products: E-cadherin + H2O -> ?; azocoll, azocasein and gelatin are not proteolytically cleaved by mature fragilysin-2
Subunits: x * 20000, SDS-PAGE
Molecular weight: 20000 Da (x * 20000, SDS-PAGE)
Cloning: expressed in Escherichia coli B834(DE3) cells
Purification: Ni-Sepharose column chromatography
Names used: BFT-2; fragilysin-2; toxin-2

Shiryaev, S.; Aleshin, A.; Muranaka, N.; Kukreja, M.; Routenberg, D.; Remacle, A.; Liddington, R.; Cieplak, P.; Kozlov, I.; Strongin, A. Structural and functional diversity of metalloproteinases encoded by the Bacteroides fragilis pathogenicity island (2014), FEBS J., 281, 2487-2502.
Organisms: Bacteroides fragilis
Protein: bft-3 (O86049)
Substrates and products: acetyl-Ala-Lys-Lys-Ala-Lys-Leu-Thr-Ala-Leu-Val-NMe + H2O -> ?; beta-catenin + H2O -> ?; E-cadherin + H2O -> ?
Variants: E349A (inactive)
Names used: Bacillus fragilis toxin; BFT-3; FRA3 (isoform)

Shiryaev, S.; Remacle, A.; Chernov, A.; Golubkov, V.; Motamedchaboki, K.; Muranaka, N.; Dambacher, C.; Capek, P.; Kukreja, M.; Kozlov, I.; Perucho, M.; Cieplak, P.; Strongin, A. Substrate cleavage profiling suggests a distinct function of Bacteroides fragilis metalloproteinases (fragilysin and metalloproteinase II) at the microbiome-inflammation-cancer interface (2013), J. Biol. Chem., 288, 34956-34967.
Organisms: Bacteroides fragilis
Protein: bft-3 (O86049)
Natural substrates and products: E-cadherin + H2O -> ?
Substrates and products: AGLRRAALGG + H2O -> AGLRRAA + LGG; does not cleave GHSRRSRRSG; PTKIYDNIYD + H2O -> PTKIY + DNIYD; SGHMAALTA + H2O -> SGHMAA + LTA; SGPMSLRMTA + H2O -> SGPMSLR + MTA; SGPRSLKSTA + H2O -> SGPRSLK + STA; SGPVSMRYTA + H2O -> SGPVSMR + YTA
Variants: E349A (inactive)
Subunits: x * 25000, mature enzyme, SDS-PAGE
Molecular weight: 25000 Da (x * 25000, mature enzyme, SDS-PAGE)
Names used: FRA3 (isoform)

Yoo, D.; Ko, S.; Jung, J.; Kim, Y.; Kim, J.; Kim, J. Bacteroides fragilis enterotoxin upregulates lipocalin-2 expression in intestinal epithelial cells (2013), Lab. Invest., 93, 384-396.
Organisms: Bacteroides fragilis
Protein: bft-3 (O86049)
Function: physiological function (enterotoxin plays an essential role in mucosal inflammation and upregulates lipocalin-2 expression in intestinal epithelial cells through the activation of mitogen-activated protein kinases and the activator protein-1 signaling pathway)
Subunits: x * about 20000, SDS-PAGE
Names used: BFT; Enterotoxin

Kharlampieva, D.; Manuvera, V.; Podgorny, O.; Grafskaia, E.; Kovalchuk, S.; Pobeguts, O.; Altukhov, I.; Govorun, V.; Lazarev, V. Recombinant fragilysin isoforms cause E-cadherin cleavage of intact cells and do not cleave isolated E-cadherin (2015), Microb. Pathog., 83-84, 47-56.
Organisms: Bacteroides fragilis
Protein: bft-3 (O86049)
Substrates and products: E-cadherin + H2O -> ? (recombinant fragilysin isoforms cause E-cadherin cleavage of intact cells and do not cleave isolated E-cadherin); the recombinant enzyme does not cleave thioredoxin, gelatin, azocoll or azocasein both with and without Zn2+ ions
Metals and ions: Zn2+ (contains zinc)
Variants: E349A (no activity with E-cadherin); H348Y/H352Y/H358Y (no activity with E-cadherin)
Cloning: expressed in Escherichia coli BL21(DE3) Gold cells
Purification: Ni Sepharose column chromatography and Superdex 200 gel filtration
Names used: BFT

Herrou, J.; Choi, V.M.; Bubeck Wardenburg, J.; Crosson, S. Activation Mechanism of the Bacteroides fragilis cysteine peptidase, fragipain (2016), Biochemistry, 55, 4077-4084 .
Organisms: Bacteroides fragilis
Natural substrates and products: E-cadherin + H2O -> ?; VE-cadherin + H2O -> ?
Activators (+): fragipain (the enzyme is synthesized as an inactive zymogen that consists of an N-terminal prodomain, a flexible linker, and a C-terminal catalytic domain. It is activated through cleavage of an arginine-containing site in its flexible linker by fragipain)
Cloning: expressed in Escherichia coli Rosetta (DE3) pLysS cells
Names used: Bacteroides fragilis toxin; BFT

Jeon, J.I.; Ko, S.H.; Kim, J.M. Intestinal epithelial cells exposed to Bacteroides fragilis enterotoxin regulates NF-kappaB activation and inflammatory responses through beta-catenin expression (2019), Infect. Immun., 87, e00312-19 .
Organisms: Bacteroides fragilis
Natural substrates and products: E-cadherin + H2O -> ? (the enzyme cleaves the extracellular domain of E-cadherin. Its cleavage then releases beta-catenin associated with the cytoplasmic domain of E-cadherin)
Function: physiological function (the enzyme can destroy the tight junctions in intestinal epithelium by cleaving E-cadherin, resulting in release of beta-catenin and loss of tight junctions. Intestinal epithelial cells exposed to bacteroides fragilis enterotoxin regulate nuclear factor-kappaB activation and inflammatory responses through beta-catenin expression)
Names used: Bacteroides fragilis enterotoxin; BFT

Choi, V.M.; Herrou, J.; Hecht, A.L.; Teoh, W.P.; Turner, J.R.; Crosson, S.; Bubeck Wardenburg, J. Activation of Bacteroides fragilis toxin by a novel bacterial protease contributes to anaerobic sepsis in mice (2016), Nat. Med., 22, 563-567 .
Organisms: Bacteroides fragilis ATCC 43858
Protein: A0A164V5U8
Substrates and products: E-cadherin + H2O -> ?
Activators (+): fragipain
Function: physiological function (the enzyme contributes to anaerobic sepsis. The colonic epithelial barrier is an important target of the enzyme)
Subunits: x * 45000, zymogen, SDS-PAGE
Cloning: expressed in Escherichia coli Origami-2 cells
Names used: B. fragilis enterotoxin; Bacteroides fragilis toxin; BFT

Lv, Y.; Ye, T.; Wang, H.P.; Zhao, J.Y.; Chen, W.J.; Wang, X.; Shen, C.X.; Wu, Y.B.; Cai, Y.K. Suppression of colorectal tumorigenesis by recombinant Bacteroides fragilis enterotoxin-2 in vivo (2017), World J. Gastroenterol., 23, 603-613 .
Organisms: Bacteroides fragilis
Metals and ions: Zn2+ (dependent on)
Subunits: x * 20000, mature enzyme, SDS-PAGE; x * 42000, proenzyme, SDS-PAGE
Cloning: expressed in Escherichia coli Rosetta (DE3) cells
Purification: Ni-agarose affinity column chromatography
Application: medicine (oral administration with lower-dose biologically active recombinant isoform BFT-2 inhibits colorectal tumorigenesis in mice)
Names used: Bacteroides fragilis enterotoxin-2; BFT-2